Pathway figure: Cellular Compartmentation and the Redox/Nonredox Functions of NAD+
Paper: Cellular Compartmentation and the Redox/Nonredox Functions of NAD+. Chaitanya A. Kulkarni, et al. Antioxid Redox Signal. 2019 Sep 20;31(9):623-642. PMC6657305, F3
Possible Homo sapiens genes, matched automatically to the figure's text: GAPDH, CD38, SARM1, NADK, NUDT13

Caption: Cellular fates of NAD+. NAD+ has numerous fates in the cell; clockwise from top. () Numerous metabolic enzymes use NAD+ as redox cofactor, with the reduced form (NADH) being a cellular “reducing equivalent” used to drive biosynthetic and other reactions. () mARTs and PARPs catalyze the adduction of ADP-ribosyl groups onto proteins, either singly or in linear or branched chains. This is an important protein post-translational modification that regulates protein function. () NAD+ can be phosphorylated to make NADP+, which is used as a redox cofactor like NAD+. Its reduced form (NADPH) is used to drive many antioxidant enzymes important for defense against oxidative stress. () Cell surface CD73 and mitochondrial nudix hydrolase 13 (NUDT13) enzymes have the pyrophosphohydrolase activity, converting NAD+ to NMN. CD73 further converts NMN into NR and plays an important role in cellular uptake of NAD+ and NMN. () CD38/CD57/SARM1 enzymes can perform either (i) a cyclase activity that generates NAM and cyclic ADPR (cADPR), the latter being an important cell signaling second messenger, or (ii) a hydrolase activity that generates NAM and ADPR. CD hydrolase is considered an NAD+ degradation pathway. () The SIRT family of lysine deacylases use NAD+ as a substrate, generating NAM while removing an acyl group (e.g., acetyl, succinyl, malonyl) from a protein lysine residue to form 2′-O-acyl-ADPR. ADPR, adenosine diphosphate ribose; mARTs, mono-ADPR transferases.
